Reaction: reduced [NADPH--hemoprotein reductase] (MNXM1090405) + protopine (MNXM3345) + O2 (MNXM735438) = oxidized [NADPH--hemoprotein reductase] (MNXM1090406) + 6-hydroxyprotopine (MNXM2955) + H2O (WATER)
Not balanced or not checked.
Compounds:
- reduced [NADPH--hemoprotein reductase] (MNXM1090405; rheaG:11964)
- protopine (MNXM3345; chebi:16415), C20H19NO5, charge 0, SMILES CN1CCC2=C(C=C3OCOC3=C2)C(=O)CC2=C(C1)C1=C(C=C2)OCO1
- O2 (MNXM735438; chebi:15379), O2, charge 0, SMILES O=O
- oxidized [NADPH--hemoprotein reductase] (MNXM1090406; rheaG:11965)
- 6-hydroxyprotopine (MNXM2955; chebi:17104), C20H19NO6, charge 0, SMILES CN1CC2=C(C=CC3=C2OCO3)CC(=O)C2=C(C=C3OCOC3=C2)CC1O
- H2O (WATER; mnx:WATER), H2O, charge 0, SMILES [H]O[H]

The same reaction in each source database:
- Rhea: protopine + reduced [NADPH--hemoprotein reductase] + O2 = 6-hydroxyprotopine + oxidized [NADPH--hemoprotein reductase] + H2O + H(+)

Names: protopine 6-monooxygenase
EC numbers: 1.14.14.98 (protopine 6-monooxygenase)
Source identifiers: Rhea 22644
MetaNetX MNXR166222
